UxuR1 regulon
Rhodobacter sphaeroides 2.4.1, RegPrecise 3

Biological process: Glucuronate utilization; Galacturonate utilization
Effector: Glucuronate; Galacturonate
Regulator family: GntR/Others
Regulator locus tag: RSP_0489
Regulog: UxuR1 - Rhodobacterales
Regulator type: Transcription factor
Size: 9 genes in 2 operons
Method: comparative genomics reconstruction; positions are relative to the first gene's start codon

Regulated operons:
- uxaC-uxuP-uxuQ-uxuM-kdgF-kduI-kduD-uxuB. Site: GCATACT-(1)-GCATATT at -81 (score 8.5). Genes: uxaC (RSP_0488): Uronate isomerase (EC 5.3.1.12); uxuP (RSP_0487): TRAP-type hexuronate transport system, periplasmic component; uxuQ (RSP_0485): TRAP-type hexuronate transport system, small permease component; uxuM (RSP_0484): TRAP-type hexuronate transport system, large permease component; kdgF (RSP_0483): Pectin degradation protein KdgF; kduI (RSP_0482): 4-deoxy-L-threo-5-hexosulose-uronate ketol-isomerase (EC 5.3.1.17); kduD (RSP_0481): 2-deoxy-D-gluconate 3-dehydrogenase (EC 1.1.1.125); uxuB (RSP_0480): D-mannonate oxidoreductase (EC 1.1.1.57).
- uxuA. Sites: GCAAACT-(1)-GCATACT-(1)-GCATATT at -52 (score 12.2); GCATACT-(1)-GCATATT at -44 (score 8.5). Genes: uxuA (RSP_0773): Mannonate dehydratase (EC 4.2.1.8).
